Reaction: NADH (MNXM10) + 2-hydroxy-3-oxosuccinate (MNXM1369023) + H(+) (MNXM1) = tartrate (MNXM737998) + NAD(+) (MNXM8)
Mass and charge balanced.
Compounds:
- NADH (MNXM10; chebi:57945), C21H27N7O14P2, charge -2, SMILES NC(=O)C1=CN([C@@H]2O[C@H](COP(=O)([O-])OP(=O)([O-])OC[C@H]3O[C@@H](N4C=NC5=C4N=CN=C5N)[C@H](O)[C@@H]3O)[C@@H](O)[C@H]2O)C=CC1
- 2-hydroxy-3-oxosuccinate (MNXM1369023; chebi:58265), C4H2O6, charge -2, SMILES O=C([O-])C(=O)C(O)C(=O)[O-]
- H(+) (MNXM1; mnx:PROTON), H, charge 1, SMILES [H+]
- tartrate (MNXM737998; chebi:30929), C4H4O6, charge -2, SMILES O=C([O-])C(O)C(O)C(=O)[O-]
- NAD(+) (MNXM8; chebi:57540), C21H26N7O14P2, charge -1, SMILES NC(=O)C1=CC=C[N+]([C@@H]2O[C@H](COP(=O)([O-])OP(=O)([O-])OC[C@H]3O[C@@H](N4C=NC5=C4N=CN=C5N)[C@H](O)[C@@H]3O)[C@@H](O)[C@H]2O)=C1

The same reaction in each source database:
- Rhea: tartrate + NAD(+) = 2-hydroxy-3-oxosuccinate + NADH + H(+)

Names: tartrate dehydrogenase
EC numbers: 1.1.1.93 (tartrate dehydrogenase)
Source identifiers: Rhea 18853
MetaNetX MNXR165979
